Organism: Trichodesmium erythraeum (strain IMS101)

Member: 7,8-didemethyl-8-hydroxy-5-deazariboflavin synthase, gene cofG (Tery_0173), UniProt Q11A09, EC 4.3.1.32
  5-amino-5-(4-hydroxybenzyl)-6-(D-ribitylimino)-5,6-dihydrouracil + S-adenosyl-L-methionine = 7,8-didemethyl-8-hydroxy-5-deazariboflavin + 5'-deoxyadenosine + L-methionine + NH4(+) + H(+) [RHEA:55204]
  Cofactors: [4Fe-4S] cluster
  Function: Catalyzes the radical-mediated synthesis of 7,8-didemethyl-8-hydroxy-5-deazariboflavin from 5-amino-5-(4-hydroxybenzyl)-6-(D-ribitylimino)-5,6-dihydrouracil.
  Evidence for the pathway: by sequence model
Member: 5-amino-6-(D-ribitylamino)uracil--L-tyrosine 4-hydroxyphenyl transferase, gene cofH (Tery_2116), UniProt Q113H3, EC 2.5.1.147
  5-amino-6-(D-ribitylamino)uracil + L-tyrosine + S-adenosyl-L-methionine = 5-amino-5-(4-hydroxybenzyl)-6-(D-ribitylimino)-5,6-dihydrouracil + 2-iminoacetate + 5'-deoxyadenosine + L-methionine + H(+) [RHEA:55200]
  Cofactors: [4Fe-4S] cluster
  Function: Catalyzes the radical-mediated synthesis of 5-amino-5-(4-hydroxybenzyl)-6-(D-ribitylimino)-5,6-dihydrouracil from 5-amino-6-(D-ribitylamino)uracil and L-tyrosine.
  Evidence for the pathway: by sequence model

Pathway: coenzyme F0 biosynthesis (cofactor biosynthesis) in Trichodesmium erythraeum (strain IMS101).
